Clec4n: innate immunity interactions
Curated in InnateDB. Organism: Mus musculus.

- Clec4n interacts with Cebpd (physical association; Clec4n dna). chromatin immunoprecipitation array, macrophage, bone marrow, PMID 19270711
- Clec4n interacts with Irf8 (physical association; Clec4n dna). chromatin immunoprecipitation array, macrophage, ascites, PMID 21731497
- Clec4n physically interacts with Clec4d (physical interaction). anti bait coimmunoprecipitation, macrophage, bone marrow, PMID 23911656